The effect of stress and its relationship with Ras/Rac1/MEK/ERK signaling pathway and epigenetic mechanisms regulation
Cellular Mechanisms of Oxidative Stress and Action in Melanoma. Mario Venza, et al. Oxid Med Cell Longev. 2015;2015:481782. PMC4438193, F2

The effect of stress and its relationship with Ras/Rac1/MEK/ERK signaling pathway and epigenetic mechanisms regulation. Ras/Rac1/MEK/ERK signaling pathway seems to be regulated by and regulates superoxide anion production during melan-a anchorage blockade, and its activation could be responsible for the high Dnmt1 protein level and changes in global DNA methylation during the loss of cell adhesion. Anchorage blockade might promote epigenetic reprogramming in order to adapt the melanocytic cells to the new microenvironmental condition and contribute to the acquisition of a malignant phenotype (from []).
